Caption: Green metabolites indicate metabolites that were significantly increased in ndufs2−/− larvae. THF, tetrahydrofolate; dTMP, thymidine monophosphate; NAD+, nicotinamide adenine dinucleotide; SAH, S-adenosyl-homocysteine; SAM, S-adenosylmethionine; GAA, guanidinoacetic acid; AMP, adenosine monophosphate; IMP, inosine monophosphate
Paper: ndufs2−/− zebrafish have impaired survival, neuromuscular activity, morphology, and one-carbon metabolism treatable with folic acid. Dana V. Mitchell, et al. bioRxiv. 2025 Jul 18;NA(NA). PMC12338652, F9
Pathway figure: One carbon metabolism and associated pathways (transsulfuration, methyl cycle, and purine synthesis)
